Regulon: FMN regulon
Species: Mannheimia succiniciproducens MBEL55E
Database: RegPrecise 3
Biological process: Riboflavin biosynthesis
Effector: Flavin mononucleotide
Regulator family: RF00050
Regulog: FMN - Pasteurellales
Regulator type: RNA regulatory element
Size: 1 genes in 1 operons
Method: comparative genomics reconstruction; positions are relative to the first gene's start codon

Regulated operons:
Operon ribB
  Element: GGCATTCTCAGGGCA... at -248 (score 117.3)
  ribB (MS0172): 3,4-dihydroxy-2-butanone 4-phosphate synthase
